Curated chemical-gene interactions, Comparative Toxicogenomics Database
Organism: Danio rerio

Effects on cell and tissue processes:
- the compound affects chemosensory behavior, in Embryo, Nonmammalian (PMID 29094189)
- [the compound affects larval behavior] which affects chemosensory behavior (PMID 29094189)
- the compound affects larval behavior (PMID 29094189)
- [the compound affects larval behavior] which affects optomotor response (PMID 29094189)
- the compound affects optomotor response, in Embryo, Nonmammalian (PMID 29094189)

Compound: acenaphthenequinone (MeSH C023722)
